Kinetic measurements of one enzymatic reaction
Zea mays: cytokinin dehydrogenase (EC 1.5.99.12), CKX1 (Q9T0N8). Source: Catalytic reaction of cytokinin dehydrogenase: preference fro quinones as electron acceptors (PMID 14965342).
  forward direction; rate law Ternary Complex Mechanism; recombinant; pH 6.5, 37 °C; concentration(unknown compound) 4.5e-09 to 7.3e-07 M, concentration(2,3-Dimethoxy-5-methyl-1,4-benzoquinone) 0.0005 M, concentration(Kinetin) 0.00015 M, kcat 1.2 s^-1

Reaction: H2O + 2,3-Dimethoxy-5-methyl-1,4-benzoquinone + Kinetin <-> Adenine + Aldehyde + Reduced acceptor (SABIO-RK)
MetaNetX Reaction: MNXR132851